EC 2.1.1.153: vitexin 2''-O-rhamnoside 7-O-methyltransferase (BRENDA)
Reaction: S-adenosyl-L-methionine + vitexin 2''-O-beta-L-rhamnoside = S-adenosyl-L-homocysteine + 7-O-methylvitexin 2''-O-beta-L-rhamnoside
Class: Transferases > Transferring one-carbon groups > Methyltransferases
Synonyms: AdoMet:vitexin 2’’-O-rhamnoside 7-O-methyltransferase, FMT, methyltransferase, vitexin 2’’-O-rhamnoside 7-O-, S-adenosyl-L-methionine:vitexin 2’’-O-rhamnoside 7-O-methyltransferase
KEGG pathways: Flavone and flavonol biosynthesis
MetaCyc pathways: salvigenin biosynthesis; vitexin and derivatives biosynthesis

Protein in Avena sativa: Gelbhafer Flämingskrone [Knogge 1984]; cv. Flämingskrone [Knogge 1986]
Reaction and mechanism in Avena sativa: S-adenosyl-L-methionine + vitexin 2''-O-beta-L-rhamnoside = S-adenosyl-L-homocysteine + 7-O-methylvitexin 2''-O-beta-L-rhamnoside + H+ (the flavonoids vitexin and isovitexin 2-O-arabinoside do not act as substrates for the enzyme from oats, Avena sativa, kinetic mechanism, mono-iso Theorell-Chance mechanism) [Knogge 1984]
Natural substrates and products in Avena sativa: S-adenosyl-L-methionine + vitexin 2''-O-beta-L-rhamnoside -> S-adenosyl-L-homocysteine + 7-O-methylvitexin 2''-O-beta-L-rhamnoside (last step in the biosynthetic pathway to the flavonoid 7-O-methylvitexin 2-O-rhamnoside) [Knogge 1984]; S-adenosyl-L-methionine + vitexin 2''-O-beta-L-rhamnoside -> S-adenosyl-L-homocysteine + 7-O-methylvitexin 2''-O-beta-L-rhamnoside (flavonoid biosynthesis, final enzyme of the vitexin branch of the pathway) [Knogge 1986]
Substrates and products in Avena sativa: not: caffeic acid, naringenin, vitexin, isovitexin 2-O-arabinoside [Knogge 1984]; S-adenosyl-L-methionine + apigenin -> S-adenosyl-L-homocysteine + 7-O-methylapigenin (5-10% of the rate with vitexin 2-O-rhamnoside as substrate) [Knogge 1984]; S-adenosyl-L-methionine + vitexin 2''-O-beta-L-rhamnoside -> S-adenosyl-L-homocysteine + 7-O-methylvitexin 2''-O-beta-L-rhamnoside (catalyzes the transfer of the methyl group of S-adenosyl-L-methionine to the A-ring 7-hydroxyl group of vitexin 2-O-rhamnoside, very high substrate specificity, mono-iso Theorell-Chance mechanism with the nucleotide substrate binding before the flavonoid) [Knogge 1984]; S-adenosyl-L-methionine + vitexin 2''-O-beta-L-rhamnoside -> S-adenosyl-L-homocysteine + 7-O-methylvitexin 2''-O-beta-L-rhamnoside (FMT specifically catalyzes the transfer of a methyl group to the 7-hydroxyl group of vitexin 2-O-rhamnoside) [Knogge 1986]
Metals and ions in Avena sativa: not activated by Mg2+ or 2-mercaptoethanol [Knogge 1984]; phosphate (the highest activity is obtained in 0.1-0.2 M phosphate buffer, at lower ionic strength the activity drops drastically) [Knogge 1984]
Inhibitors (-) in Avena sativa: 7-O-methylvitexin (competitive inhibition) [Knogge 1984]; 7-O-methylvitexin 2''-O-beta-L-rhamnoside (product inhibition, kinetics) [Knogge 1984]; not inhibited by Mg2+ or 2-mercaptoethanol [Knogge 1984]; S-adenosyl-L-homocysteine (strong product inhibition, kinetics) [Knogge 1984]; vitexin (competitive inhibition) [Knogge 1984]
KM in Avena sativa: kinetic mechanism, mono-iso Theorell-Chance mechanism with the nucleotide substrate binding before the flavonoid [Knogge 1984]; 0.0016 mM for S-adenosyl-L-methionine (pH 7.5, 30°C) [Knogge 1984]; 0.015 mM for vitexin 2''-O-beta-L-rhamnoside (pH 7.5, 30°C) [Knogge 1984]
Source tissue in Avena sativa: leaf (primary leaves) [Knogge 1984]; leaf (primary leaves, tissue-specific activity in different stages of leaf growth, FMT is located in the mesophyll) [Knogge 1986]; FMT activity profile as a function of plant age [Knogge 1986]
Molecular weight in Avena sativa: 52000 Da (gel filtration) [Knogge 1984]
pH optimum in Avena sativa: 7.5 [Knogge 1984]
pH range in Avena sativa: 6.4-8.6 (50% of the maximum activity at pH 6.4 and 8.6) [Knogge 1984]
Temperature optimum in Avena sativa: 30 °C (assay at) [Knogge 1984, Knogge 1986]
Stability in Avena sativa: 2-mercaptoethanol stabilizes during purification procedures or storage [Knogge 1984]
Storage in Avena sativa: -20°C, purified enzyme, 10 mM 2-mercaptoethanol, 50% glycerol, 1 year, 30-40% loss of activity [Knogge 1984]
Purification in Avena sativa: 180fold [Knogge 1984]
Names used in Avena sativa: AdoMet:vitexin 2''-O-rhamnoside 7-O-methyltransferase [Knogge 1984]; methyltransferase, vitexin 2''-O-rhamnoside 7-O- [Knogge 1984]; FMT [Knogge 1986]; S-adenosyl-L-methionine:vitexin 2''-O-rhamnoside 7-O-methyltransferase [Knogge 1986]

References:
[Knogge 1984] Knogge, W.; Weissenboeck, G. Purification, characterization, and kinetic mechanism of S-adenosyl-L-methionine: vitexin 2"-O-rhamnoside 7-O-methyltransferase of Avena sativa L (1984), Eur. J. Biochem., 140, 113-118.
[Knogge 1986] Knogge, W.; Weissenboeck, G. Tissue-distribution of secondary phenolic biosynthesis in developing primary leaves of Avena sativa L. (1986), Planta, 167, 196-205.